Causal activity model. Organism: Drosophila melanogaster.

1. Glc3Man9GlcNAc2 oligosaccharide glucosidase activity, enabled by GCS1 [GO_REF:0000024]
   input: Glycoprotein with the oligosaccharide chain attached by N-glycosyllinkage to protein L-asparagine [GO_REF:0000024]
   occurs in: endoplasmic reticulum membrane [GO_REF:0000024]
   part of: endoplasmic reticulum N-glycan trimming [GO_REF:0000024]
   provides input for step 4 (GCS2alpha Glc2Man9GlcNAc2 oligosaccharide glucosidase activity) [GO_REF:0000024]

2. enzyme activator activity, enabled by GCS2beta [GO_REF:0000024]
   occurs in: endoplasmic reticulum [GO_REF:0000024]
   part of: N-glycan processing [GO_REF:0000024]
   directly positively regulates (+) step 5 (GCS2alpha Glc2Man9GlcNAc2 oligosaccharide glucosidase activity)

3. enzyme activator activity, enabled by GCS2beta [GO_REF:0000024]
   occurs in: endoplasmic reticulum [GO_REF:0000024]
   part of: N-glycan processing [GO_REF:0000024]
   directly positively regulates (+) step 4 (GCS2alpha Glc2Man9GlcNAc2 oligosaccharide glucosidase activity)

4. Glc2Man9GlcNAc2 oligosaccharide glucosidase activity, enabled by GCS2alpha [GO_REF:0000024]
   occurs in: endoplasmic reticulum lumen [GO_REF:0000024]
   part of: N-glycan processing [GO_REF:0000024]
   provides input for step 5 (GCS2alpha Glc2Man9GlcNAc2 oligosaccharide glucosidase activity)

5. Glc2Man9GlcNAc2 oligosaccharide glucosidase activity, enabled by GCS2alpha [GO_REF:0000024]
   occurs in: endoplasmic reticulum lumen [GO_REF:0000024]
   part of: N-glycan processing [GO_REF:0000024]
   provides input for step 6 (alpha-Man-Ib mannosyl-oligosaccharide 1,2-alpha-mannosidase activity) [GO_REF:0000024]

6. mannosyl-oligosaccharide 1,2-alpha-mannosidase activity, enabled by alpha-Man-Ib [GO_REF:0000024]
   occurs in: endoplasmic reticulum membrane [GO_REF:0000024]
   part of: endoplasmic reticulum N-glycan trimming [GO_REF:0000024]

Gene products: GCS1, GCS2alpha, GCS2beta, alpha-Man-Ib

Model: N-glycan processing (ER trimming) (Dmel)